TLR4 signaling – a converged immune response pathway for hemorrhagic shock and septic shock
Creating a Pro-survival and Anti-inflammatory Phenotype by Modulation of Acetylation in Models of Hemorrhagic and Septic Shock. Yongqing Li, et al. Adv Exp Med Biol. ;710:107-133. PMC4894314, F4

TLR4 signaling – a converged immune response pathway for hemorrhagic shock and septic shock. TLR4 not only serves as a key sensor of pathogen-associated molecular patterns (PAMPs), but also is proposed recently to act as a receptor for some endogenous molecules called “alarmins”. HDACI block TLR4 signaling at multiple steps; therefore they can inhibit immune response for both hemorrhagic shock and septic shock

Text mining of the figure suggests these Homo sapiens genes: MYD88, IRF3, TLR4
